Organism: Aspergillus fumigatus Af293
Core enzymes: NR-PKS

Genes, in cluster order
- abr2 (AFUA_2G17530; XP_756088.2): laccase Abr2. EC 1.10.3.-
- abr1 (AFUA_2G17540; XP_756089.2): laccase Abr1. EC 1.10.3.-
- ayg1 (AFUA_2G17550; XP_756090.1): alpha/beta hydrolase Ayg1
- arp2 (AFUA_2G17560; XP_756091.1): short-chain dehydrogenase/reductase Arp2
- arp1 (AFUA_2G17580; XP_756093.1): dehydratase Arp1
- alb1 (AFUA_2G17600; XP_756095.1): polyketide synthase Alb1

References: PMID 10515939, doi:10.1128/JB.181.20.6469-6477.1999

The cluster makes DHN-melanin (FunBGCs FBGC00334).